Pathway figure: Main potential molecular mechanism of the antitumour effect of anthocyanins in vitro
Paper: Effects of anthocyanins on the prevention and treatment of cancer. Bo‐Wen Lin, et al. Br J Pharmacol. 2017 Jun;174(11):1226-1243. PMC5429338, F2
Candidate Homo sapiens genes, from OCR of the figure and alias matching: MMP2, MMP9, EGF, SRC, STAT3, PCNA

Caption: The main potential molecular mechanism of the antitumour effect of anthocyanins in vitro. Cancer cell growth might be inhibited by anthocyanidins through targeting RTKs (e.g. EGFR, PDGFR and VEGF/VEGFR) and acting on the Ras‐MAPK and PI3K/Akt signal cascade pathway. Inflammation might also be inhibited by anthocyanins through acting on the PI3K/Akt and NF‐κB pathway to suppress the expression of COX‐2 and iNOS and prevent cancer by regulating the expression of phase II antioxidant enzymes to achieve antioxidation through the Nrf2/ARE signalling system. During cancer initiation, anthocyanins might prevent malignant transformation by targeting the MAPK pathway and AP‐1 factor and by inhibiting RTK activity. Anthocyanins can initiate the expression of p21 and p27, whose products can combine with multiple cyclin‐CDKs to down‐regulate the expression of CDK‐1 and CDK‐2, further inhibiting the expression of cyclin‐B, cyclin−A and cyclin–E, which promote the expression of CDK inhibitors and induce cancer cells to arrest at the G0/G1 and G2/M stages. During cancer development, anthocyanins can induce apoptosis of cancer cells by activating caspases, mediated by ROS and JNK/p38‐MAPK. In addition, anthocyanins might exert their anti‐metastatic activities by targeting the VEGF signalling pathway and extracellular matrix degradation (via MMP2, MMP9, uPA).
